Organism: Homo sapiens

Regulation collected from pathway and interaction resources:
AR (Androgen receptor) regulates transcription of [this gene product] [HTRIdb; PMID 20610535]

Intercellular roles and location: intracellular

Target: VGLL2
Identifier: Q8N8G2
Protein name: Transcription cofactor vestigial-like protein 2